L-Serine exchange in an organism that the file does not name
Subsystem of OptFlux repository model iAK692, a genome-scale metabolic model of an organism that the file does not name. It holds 2 reactions.

reaction | equation | compartment | EC | gene rule | PMID
L-serine transport via diffusion (extracellular to periplasm) | L-serine [cytosol] <-> L-serine [extra_organism] | several | - | - | - Closed in the default model.
Boundary reactions, extra_organism, closed by default: L-serine.